Organism: Pisum sativum (Garden pea) (Lathyrus oleraceus)

Sub-pathway: L-isoleucine from 2-oxobutanoate
Step 2 of 4: Ketol-acid reductoisomerase, chloroplastic, gene PGAAIR, UniProt O82043, EC 1.1.1.86
  (2R)-2,3-dihydroxy-3-methylbutanoate + NADP(+) = (2S)-2-acetolactate + NADPH + H(+) [RHEA:22068]
  (2R,3R)-2,3-dihydroxy-3-methylpentanoate + NADP(+) = (S)-2-ethyl-2-hydroxy-3-oxobutanoate + NADPH + H(+) [RHEA:13493]
  Cofactors: Mg(2+)
  Location: Plastid, chloroplast

Pathway: L-isoleucine biosynthesis (amino-acid biosynthesis) in Pisum sativum (Garden pea) (Lathyrus oleraceus).
